Pathway: dimethylallyl diphosphate biosynthesis
Organism: Pseudomonas putida (strain W619)

Class: Isoprenoid biosynthesis

Sub-pathway: dimethylallyl diphosphate from (2E)-4-hydroxy-3-methylbutenyl diphosphate
Step 1 of 1: 4-hydroxy-3-methylbut-2-enyl diphosphate reductase, gene ispH (PputW619_4556), UniProt B1JF80, EC 1.17.7.4
  isopentenyl diphosphate + 2 oxidized [2Fe-2S]-[ferredoxin] + H2O = (2E)-4-hydroxy-3-methylbut-2-enyl diphosphate + 2 reduced [2Fe-2S]-[ferredoxin] + 2 H(+) [RHEA:24488]
  dimethylallyl diphosphate + 2 oxidized [2Fe-2S]-[ferredoxin] + H2O = (2E)-4-hydroxy-3-methylbut-2-enyl diphosphate + 2 reduced [2Fe-2S]-[ferredoxin] + 2 H(+) [RHEA:24825]
  Cofactors: [4Fe-4S] cluster
  Function: Catalyzes the conversion of 1-hydroxy-2-methyl-2-(E)-butenyl 4-diphosphate (HMBPP) into a mixture of isopentenyl diphosphate (IPP) and dimethylallyl diphosphate (DMAPP). Acts in the terminal step of the DOXP/MEP pathway for isoprenoid precursor biosynthesis.
  Evidence for the pathway: by sequence model
